Tetrapyrrole biosynthetic pathway in maize
Natural variation in tetrapyrrole biosynthetic enzymes and their regulation modifies the maize chlorophyll mutant Oy1-N1989. Amanpreet Kaur, et al. Plant Physiol. 2025 Nov;199(3). PMC12607265, F1

Schematic of tetrapyrrole biosynthetic pathway in maize. The enzymes catalyzing the steps in the pathway are depicted in purple. The details of abbreviations are in Supplementary Table S2

Candidate Homo sapiens genes, from OCR of the figure and alias matching: SUMO1, COX10, COX15
